Indoleamine 2, 3-Dioxygenase 1 in Regulating Tumor Microenvironment
The Role of Indoleamine 2, 3-Dioxygenase 1 in Regulating Tumor Microenvironment. Xinting Huang, et al. Cancers (Basel). 2022 Jun;14(11):2756. PMC9179436, F2

Immunosuppression network mechanism of TADCs, Tregs, and MDSCs in TME. iDCs activate IDO1 expression through CTLA-4 ligation with B7, then are transformed into tDCs lacking the function of activating CD8 + T-cell upon induction of IFN-γ from TME. IDO1 of tDCs can be strongly induced by the Kyn metabolite 3-HAA and the Wnt3a and Wnt5a receptors accumulated in TME. Kyn produced by tDCs metabolism binds to AhR of T cells, stimulating their differentiation into Foxp3 + Tregs. In response to depleted Trp, the GCN2 pathway of Foxp3 + Tregs is activated to suppress tumor immune responses. Tumor-derived IL-6 promotes STAT3 phosphorylation, which upregulates NF-κB-driven IDO1 expression and activates immunosuppressive functions of MDSCs. On the other hand, high expression of CARD9 in MDSCs inhibits immunosuppressive function via the NF-κB pathway. Foxp3 + Tregs and MDSCs interact to influence each other’s ability to migrate to tumors. Moreover, IDO1-activated Tregs cause proliferation of TAMs.

Automatic matches of the figure's words to Homo sapiens gene names (unchecked): FOXP3, STAT3, TAM, AHR, WNT5A, WNT3A
Automatic matches of the figure's words to Mus musculus gene names (unchecked): Foxp3, Stat3, Ahr, Wnt5a, Wnt3a, Idc
